microRNA 646
KEGG ortholog K17176
Symbol: MIR646

Genes in model organisms:
  Homo sapiens (human): MIR646
